Organism: Pseudomonas stutzeri A1501
Source: RegPrecise 3
Regulator type: RNA regulatory element
Size: 2 genes in 1 operons
Method: comparative genomics reconstruction; positions are relative to the first gene's start codon

Regulated operons:
- ahcY-metF. Element: CACCCGAGGGGCGCT... at -110 (score 61). Genes: ahcY (PST_3935): Adenosylhomocysteinase (EC 3.3.1.1); metF (PST_3936): 5,10-methylenetetrahydrofolate reductase (EC 1.5.1.20).

Regulon: SAH_riboswitch regulon
Biological process: Methionine metabolism
Effector: S-adenosylhomocysteine
Regulator family: RF01057
Regulog: SAH_riboswitch - Pseudomonadaceae
